MNXR169804: reaction in the MetaNetX namespace

Reaction: diphosphate (MNXM11) + 5-hydroxy-(6E,8Z,11Z,14Z)-eicosatetraenoyl-CoA (MNXM488313) + AMP (MNXM728294) = ATP (MNXM3) + CoA (MNXM727276) + 5-hydroxy-(6E,8Z,11Z,14Z)-eicosatetraenoate (MNXM739654)
Mass and charge balanced.
Compounds:
- diphosphate (MNXM11; chebi:33019), HO7P2, charge -3, SMILES [H]OP(=O)([O-])OP(=O)([O-])[O-]
- 5-hydroxy-(6E,8Z,11Z,14Z)-eicosatetraenoyl-CoA (MNXM488313; chebi:136407), C41H62N7O18P3S, charge -4, SMILES CCCCC/C=C\C/C=C\C/C=C\C=C\C(O)CCCC(=O)SCCNC(=O)CCNC(=O)[C@H](O)C(C)(C)COP(=O)([O-])OP(=O)([O-])OC[C@H]1O[C@@H](N2C=NC3=C2N=CN=C3N)[C@H](O)[C@@H]1OP(=O)([O-])[O-]
- AMP (MNXM728294; chebi:456215), C10H12N5O7P, charge -2, SMILES NC1=NC=NC2=C1N=CN2[C@@H]1O[C@H](COP(=O)([O-])[O-])[C@@H](O)[C@H]1O
- ATP (MNXM3; chebi:30616), C10H12N5O13P3, charge -4, SMILES NC1=NC=NC2=C1N=CN2[C@@H]1O[C@H](COP(=O)([O-])OP(=O)([O-])OP(=O)([O-])[O-])[C@@H](O)[C@H]1O
- CoA (MNXM727276; chebi:57287), C21H32N7O16P3S, charge -4, SMILES CC(C)(COP(=O)([O-])OP(=O)([O-])OC[C@H]1O[C@@H](N2C=NC3=C2N=CN=C3N)[C@H](O)[C@@H]1OP(=O)([O-])[O-])[C@@H](O)C(=O)NCCC(=O)NCCS
- 5-hydroxy-(6E,8Z,11Z,14Z)-eicosatetraenoate (MNXM739654; chebi:65341), C20H31O3, charge -1, SMILES CCCCC/C=C\C/C=C\C/C=C\C=C\C(O)CCCC(=O)[O-]

The same reaction in each source database:
- Rhea 52108: 5-hydroxy-(6E,8Z,11Z,14Z)-eicosatetraenoate + ATP + CoA = 5-hydroxy-(6E,8Z,11Z,14Z)-eicosatetraenoyl-CoA + AMP + diphosphate
